# beta-Neoendorphin
KEGG compound C16040

## Properties
- Sequence: Tyr Gly Gly Phe Leu Arg Lys Tyr Pro
- Type: Peptide
- Organism: Homo sapiens

## Pathways
- Neuroactive ligand signaling (map04082)

## Networks
- Neuroactive ligand signaling (nt06544)

## Classification
- Bioactive peptides > Neuropeptides > Endogenous opioid peptide

## Cross-references
- PubChem: 47205350
- NIKKAJI: J394.109D
